taurine-ursodeoxycholate conjugate
Homo sapiens, Comparative Toxicogenomics Database, MeSH C030141

Interactions in context:
- [taurine-ursodeoxycholate conjugate co-treated with Dexamethasone] results in increased expression of SLC4A2 mRNA alternative form (PMID 18188457)

Effects on cell and tissue processes:
- taurine-ursodeoxycholate conjugate inhibits the reaction [E2F1 protein results in increased apoptotic process], in Hepatocytes, Cells, Cultured (PMID 14514686)
